Pathway figure: Late steps in corrin ring biosynthesis in serovar Typhimurium
Paper: Reassessment of the Late Steps of Coenzyme B12 Synthesis in Salmonella enterica: Evidence that Dephosphorylation of Adenosylcobalamin-5′-Phosphate by the CobC Phosphatase Is the Last Step of the Pathway . Carmen L. Zayas, et al. J Bacteriol. 2007 Mar;189(6):2210-2218. PMC1899380, F1
Text mining of the figure suggests these Homo sapiens genes: APP, ADA, ADO, NDP, AR, SAMD9L

Caption: Late steps in corrin ring biosynthesis in serovar Typhimurium. When this work was initiated, this was the model of the enzymatic reactions needed for the last step in de novo corrin ring synthesis and nucleotide loop assembly in serovar Typhimurium. Shown are the enzymes, substrates, and intermediates of the pathway. Abbreviations: Cby, cobyric acid; AdoCby, adenosylcobyric acid; Cbi, cobinamide; AdoCbi, adenosylcobinamide; AdoCbi-P, adenosylcobinamide phosphate; AdoCbi-GDP, adenosylcobinamide GDP; AdoCbl, adenosylcobalamin; l-Thr, l-threonine; l-Thr-P, l-threonine phosphate; AP, aminopropanol; AP-P, aminopropanol phosphate; α-RP, α-ribazole-5′-phosphate; α-R, α-ribazole; DMB, 5,6-dimethylbenzimidazole; α-DAD, 5,6-dimethylbenzimidazole adenine dinucleotide; Nm, nicotinamide. CbiB, putative AdoCbi-P synthase; CobU, AdoCbi kinase and guanylyltransferase; CobT, NaMN:5,6-dimethylbenzimidazole phosphoribosyltransferase; CobS, adenosylcobalamin synthase; CobC, α-ribazole-phosphate phosphatase; CobD, l-Thr O-3-phosphate decarboxylase. The boxed reaction, proposed to be catalyzed by the CobC enzyme, came into question during the course of this work. The black box represents the corrinoid transport system (BtuBFCD) (, , ).
